CircRNA-miRNA-mRNA networks in hematological malignancies
The functions and clinical significance of circRNAs in hematological malignancies. Xiangxiang Zhou, et al. J Hematol Oncol. 2020;13:138. PMC7568356, F3

CircRNA-miRNA-mRNA networks in hematological malignancies. Selected samples of circRNAs and their genomic targets are exhibited for tumor growth, progression and drug resistance. (A) Circ_0000190 was downregulated in MM and inhibited proliferation as well as induced apoptosis of MM cells through negatively regulating the suppression of miR-767-5p to MAPK4, which led to tumor growth. (B) Circ-CBFB, overexpressed in CLL, was identified as a sponge of miR-607 that targeted FZD3. Circ-CBFB promoted FZD3 expression, resulting in activation of the Wnt/β-catenin pathway and consequent progression of CLL. (C) CircPAN3 could inhibit both miR-153-5p and miR-183-5p, thereby upregulating the expression of XIAP. CircPAN3 was also responsible for AML drug resistance via regulating the level of autophagy-associated proteins

Automatic matches of the figure's words to Homo sapiens gene names (unchecked): CTNNB1, FZD3, MIR607, CCND1, XIAP
Automatic matches of the figure's words to Mus musculus gene names (unchecked): Ctnnb1, Fzd3, ap, Apk, Ccnd1, Xiap
